Reaction catalysed:
- tRNA(Lys) + L-lysine + ATP = L-lysyl-tRNA(Lys) + AMP + diphosphate
Rhea reactions: tRNA(Lys) + L-lysine + ATP = L-lysyl-tRNA(Lys) + AMP + diphosphate (RHEA:20792)
Cofactors recorded on its proteins: Mg(2+) (447), Zn(2+) (4), Ca(2+) (2)

Swiss-Prot proteins (513 in 496 organisms):
- Acinetobacter baumannii (strain AB307-0294): lysS (B7GXW0)
- Acinetobacter baumannii (strain ATCC 17978 / DSM 105126 / CIP 53.77 / LMG 1025 / NCDC KC755 / 5377): lysS (A3M3D6)
- Acinetobacter baumannii (strain AYE): lysS (B0V9L5)
- Acinetobacter baumannii (strain SDF): lysS (B0VSE0)
- Acinetobacter baylyi (strain ATCC 33305 / BD413 / ADP1): lysS (Q43990)
- Actinobacillus pleuropneumoniae serotype 3 (strain JL03): lysS (B0BP90)
- Actinobacillus pleuropneumoniae serotype 5b (strain L20): lysS (A3N0G9)
- Actinobacillus pleuropneumoniae serotype 7 (strain AP76): lysS (B3H1E8)
- Actinobacillus succinogenes (strain ATCC 55618 / DSM 22257 / CCUG 43843 / 130Z): lysS (A6VPH6)
- Aeromonas hydrophila subsp. hydrophila (strain ATCC 7966 / DSM 30187 / BCRC 13018 / CCUG 14551 / JCM 1027 / KCTC 2358 / NCIMB 9240 / NCTC 8049): lysS (A0KNK7)
- Aeromonas salmonicida (strain A449): lysS (A4SJK0)
- Aeropyrum pernix (strain ATCC 700893 / DSM 11879 / JCM 9820 / NBRC 100138 / K1): lysS (Q9YFT9)
- Agrobacterium fabrum (strain C58 / ATCC 33970) (Agrobacterium tumefaciens (strain C58)): lysS (Q8U7H6)
- Aliarcobacter butzleri (strain RM4018) (Arcobacter butzleri): lysS (A8ESJ5)
- Aliivibrio fischeri (strain ATCC 700601 / ES114) (Vibrio fischeri): lysS (Q5E7P8)
- Aliivibrio fischeri (strain MJ11) (Vibrio fischeri): lysS (B5F9U5)
- Aliivibrio salmonicida (strain LFI1238) (Vibrio salmonicida (strain LFI1238)): lysS (B6EMX2)
- Anaeromyxobacter dehalogenans (strain 2CP-C): lysS (Q2IPX5)
- Anaeromyxobacter dehalogenans (strain ATCC BAA-258 / DSM 21875 / 2CP-1): lysS (B8JFW2)
- Anaeromyxobacter sp. (strain K): lysS (B4UGU5)
- Aquifex aeolicus (strain VF5): lysS (O67258)
- Arabidopsis thaliana (Mouse-ear cress): At3g11710 (Q9ZPI1), OVA5 (Q9LJE2)
- Archaeoglobus fulgidus (strain ATCC 49558 / DSM 4304 / JCM 9628 / NBRC 100126 / VC-16): lysS (O29052)
- Aromatoleum aromaticum (strain DSM 19018 / LMG 30748 / EbN1) (Azoarcus sp. (strain EbN1)): lysS (Q5NY31)
- Aster yellows witches'-broom phytoplasma (strain AYWB): lysS (Q2NJZ8)
- Azoarcus olearius: lysS (A1K5J9)
- Azobacteroides pseudotrichonymphae genomovar. CFP2: lysS (B6YRR7)
- Bacillus anthracis: lysS (Q81VW3)
- Bacillus cereus (strain AH187): lysS (B7HPY8)
- Bacillus cereus (strain AH820): lysS (B7JK84)
- Bacillus cereus (strain ATCC 10987 / NRS 248): lysS (Q73FD1)
- Bacillus cereus (strain ATCC 14579 / DSM 31 / CCUG 7414 / JCM 2152 / NBRC 15305 / NCIMB 9373 / NCTC 2599 / NRRL B-3711): lysS (Q81J70)
- Bacillus cereus (strain B4264): lysS (B7HJ16)
- Bacillus cereus (strain G9842): lysS (B7ISY7)
- Bacillus cereus (strain ZK / E33L): lysS (Q63HC2)
- Bacillus cytotoxicus (strain DSM 22905 / CIP 110041 / 391-98 / NVH 391-98): lysS (A7GJY9)
- Bacillus mycoides (strain KBAB4) (Bacillus weihenstephanensis): lysS (A9VN90)
- Bacillus subtilis (strain 168): lysS (P37477)
- Bacillus thuringiensis (strain Al Hakam): lysS (A0R8E9)
- Bacillus thuringiensis subsp. konkukian (strain 97-27): lysS (Q6HPU0)
- Bacteroides fragilis (strain ATCC 25285 / DSM 2151 / CCUG 4856 / JCM 11019 / LMG 10263 / NCTC 9343 / Onslow / VPI 2553 / EN-2): lysS (Q5L9E5)
- Bacteroides fragilis (strain YCH46): lysS (Q64PM9)
- Bacteroides thetaiotaomicron (strain ATCC 29148 / DSM 2079 / JCM 5827 / CCUG 10774 / NCTC 10582 / VPI-5482 / E50): lysS (Q8A5W4)
- Baumannia cicadellinicola subsp. Homalodisca coagulata: lysS (Q1LTU4)
- Blochmanniella floridana: lysS (Q7VRF5)
- Blochmanniella pennsylvanica (strain BPEN): lysS (Q493E1)
- Bordetella bronchiseptica (strain ATCC BAA-588 / NCTC 13252 / RB50) (Alcaligenes bronchisepticus): lysS (Q7WK46)
- Bordetella parapertussis (strain 12822 / ATCC BAA-587 / NCTC 13253): lysS (Q7W8T6)
- Bordetella pertussis (strain Tohama I / ATCC BAA-589 / NCTC 13251): lysS (Q7VZ37)
- Bordetella petrii (strain ATCC BAA-461 / DSM 12804 / CCUG 43448 / CIP 107267 / Se-1111R): lysS (A9IQY2)
- Borrelia garinii subsp. bavariensis (strain ATCC BAA-2496 / DSM 23469 / PBi) (Borreliella bavariensis): lysS (Q937U7)
- Borreliella afzelii (Borrelia afzelii): lysS (Q937W6)
- Borreliella burgdorferi (strain ATCC 35210 / DSM 4680 / CIP 102532 / B31) (Borrelia burgdorferi): lysS (O51603)
- Brucella melitensis biotype 1 (strain ATCC 23456 / CCUG 17765 / NCTC 10094 / 16M): lysS (Q8YCM8)
- Brucella suis biovar 1 (strain 1330): lysS (P59225)
- Buchnera aphidicola subsp. Acyrthosiphon pisum (strain APS) (Acyrthosiphon pisum symbiotic bacterium): lysS (P57512)
- Buchnera aphidicola subsp. Baizongia pistaciae (strain Bp): lysS (Q89AC5)
- Buchnera aphidicola subsp. Cinara cedri (strain Cc): lysS (Q057G7)
- Buchnera aphidicola subsp. Schizaphis graminum (strain Sg): lysS (Q8K9C5)
- Burkholderia ambifaria (strain ATCC BAA-244 / DSM 16087 / CCUG 44356 / LMG 19182 / AMMD) (Burkholderia cepacia (strain AMMD)): lysS (Q0BDR2)
- Burkholderia ambifaria (strain MC40-6): lysS (B1YT20)
- Burkholderia cenocepacia (strain ATCC BAA-245 / DSM 16553 / LMG 16656 / NCTC 13227 / J2315 / CF5610) (Burkholderia cepacia (strain J2315)): lysS (B4EDB2)
- Burkholderia cenocepacia (strain HI2424): lysS (A0K8P2)
- Burkholderia mallei (strain ATCC 23344): lysS (Q62IZ9)
- Burkholderia mallei (strain NCTC 10229): lysS (A2SAT3)
- Burkholderia mallei (strain NCTC 10247): lysS (A3ML91)
- Burkholderia mallei (strain SAVP1): lysS (A1V5L6)
- Burkholderia multivorans (strain ATCC 17616 / 249): lysS (A9AGV1)
- Burkholderia orbicola (strain AU 1054): lysS (Q1BHT1)
- Burkholderia orbicola (strain MC0-3): lysS (B1JUZ7)
- Burkholderia pseudomallei (strain 1106a): lysS (A3NX27)
- Burkholderia pseudomallei (strain 1710b): lysS (Q3JQP3)
- Burkholderia pseudomallei (strain 668): lysS (A3NB96)
- Burkholderia pseudomallei (strain K96243): lysS (Q63SN9)
- Burkholderia thailandensis (strain ATCC 700388 / DSM 13276 / CCUG 48851 / CIP 106301 / E264): lysS (Q2SXD6)
- Burkholderia vietnamiensis (strain G4 / LMG 22486) (Burkholderia cepacia (strain R1808)): lysS (A4JFZ6)
- Caenorhabditis elegans: kars-1 (Q22099)
- Caldanaerobacter subterraneus subsp. tengcongensis (strain DSM 15242 / JCM 11007 / NBRC 100824 / MB4) (Thermoanaerobacter tengcongensis): lysS (Q8R7N1)
- Campylobacter hominis (strain ATCC BAA-381 / DSM 21671 / CCUG 45161 / LMG 19568 / NCTC 13146 / CH001A): lysS (A7I3S8)
- Campylobacter jejuni (strain RM1221): lysS (Q5HW66)
- Campylobacter jejuni subsp. doylei (strain ATCC BAA-1458 / RM4099 / 269.97): lysS (A7H4X7)
- Campylobacter jejuni subsp. jejuni serotype O:2 (strain ATCC 700819 / NCTC 11168): lysS (P41258)
- Campylobacter jejuni subsp. jejuni serotype O:23/36 (strain 81-176): lysS (A1VYC1)
- Campylobacter jejuni subsp. jejuni serotype O:6 (strain 81116 / NCTC 11828): lysS (A8FKI8)
- Campylobacter upsaliensis: lysS (Q46464)
- Carboxydothermus hydrogenoformans (strain ATCC BAA-161 / DSM 6008 / Z-2901): lysS (Q3A9M2)
- Caulobacter sp. (strain K31): lysS (B0T2A6)
- Caulobacter vibrioides (strain ATCC 19089 / CIP 103742 / CB 15) (Caulobacter crescentus): lysS (Q9ABY6)
- Caulobacter vibrioides (strain NA1000 / CB15N) (Caulobacter crescentus): lysS (B8GXH3)
- Cenarchaeum symbiosum: lysS (P0CW89)
- Cenarchaeum symbiosum (strain A): lysS (P0CW90)
- Chlamydia abortus (strain DSM 27085 / S26/3) (Chlamydophila abortus): lysS (Q5L545)
- Chlamydia caviae (strain ATCC VR-813 / DSM 19441 / 03DC25 / GPIC) (Chlamydophila caviae): lysS (Q821U6)
- Chlamydia felis (strain Fe/C-56) (Chlamydophila felis): lysS (Q255U2)
- Chlamydia muridarum (strain MoPn / Nigg): lysS (Q9PLE1)
- Chlamydia pneumoniae (Chlamydophila pneumoniae): lysS (Q9Z6X5)
- Chlamydia trachomatis serovar A (strain ATCC VR-571B / DSM 19440 / HAR-13): lysS (Q3KKR1)
- Chlamydia trachomatis serovar D (strain ATCC VR-885 / DSM 19411 / UW-3/Cx): lysS (O84786)
- Chlamydia trachomatis serovar L2 (strain ATCC VR-902B / DSM 19102 / 434/Bu): lysS (B0B907)
- Chlamydia trachomatis serovar L2b (strain UCH-1/proctitis): lysS (B0BAN6)
- Chlorobaculum parvum (strain DSM 263 / NCIMB 8327) (Chlorobium vibrioforme subsp. thiosulfatophilum): lysS (B3QMN9)
- Chlorobaculum tepidum (strain ATCC 49652 / DSM 12025 / NBRC 103806 / TLS) (Chlorobium tepidum): lysS (Q8KCM7)
- Chlorobium chlorochromatii (strain CaD3): lysS (Q3ARD7)
- Chlorobium luteolum (strain DSM 273 / BCRC 81028 / 2530) (Pelodictyon luteolum): lysS (Q3B365)
- Chloroflexus aurantiacus (strain ATCC 29366 / DSM 635 / J-10-fl): lysS (A9WK04)
- Christiangramia forsetii (strain DSM 17595 / CGMCC 1.15422 / KT0803) (Gramella forsetii): lysS (A0M5H8)
- Chromobacterium violaceum (strain ATCC 12472 / DSM 30191 / JCM 1249 / CCUG 213 / NBRC 12614 / NCIMB 9131 / NCTC 9757 / MK): lysS (Q7NZ62)
- Chromohalobacter israelensis (strain ATCC BAA-138 / DSM 3043 / CIP 106854 / NCIMB 13768 / 1H11) (Chromohalobacter salexigens): lysS (Q1QT66)
- Citrobacter koseri (strain ATCC BAA-895 / CDC 4225-83 / SGSC4696): lysS (A8AP96)
- Cladosporium cladosporioides: cla4 (A0A120HYZ1)
- Clostridium acetobutylicum (strain ATCC 824 / DSM 792 / JCM 1419 / IAM 19013 / LMG 5710 / NBRC 13948 / NRRL B-527 / VKM B-1787 / 2291 / W): lysS (Q97EB7)
- Clostridium botulinum (strain ATCC 19397 / Type A): lysS (A7FZA5)
- Clostridium botulinum (strain Hall / ATCC 3502 / NCTC 13319 / Type A): lysS (A5I7P4)
- Clostridium botulinum (strain Langeland / NCTC 10281 / Type F): lysS (A7GJB3)
- Clostridium botulinum (strain Loch Maree / Type A3): lysS (B1KTC1)
- Clostridium botulinum (strain Okra / Type B1): lysS (B1IGJ2)
- Clostridium kluyveri (strain ATCC 8527 / DSM 555 / NBRC 12016 / NCIMB 10680 / K1): lysS (A5N4L1)
- Clostridium novyi (strain NT): lysS (A0PXN4)
- Clostridium perfringens (strain 13 / Type A): lysS (Q8XHL8)
- Clostridium perfringens (strain ATCC 13124 / DSM 756 / JCM 1290 / NCIMB 6125 / NCTC 8237 / Type A): lysS (Q0TMI7)
- Clostridium perfringens (strain SM101 / Type A): lysS (Q0SQ86)
- Clostridium tetani (strain Massachusetts / E88): lysS (Q899G7)
- Colwellia psychrerythraea (strain 34H / ATCC BAA-681) (Vibrio psychroerythus): lysS (Q47WT5)
- Coxiella burnetii (strain CbuG_Q212) (Coxiella burnetii (strain Q212)): lysS (B6J1P6)
- Coxiella burnetii (strain CbuK_Q154) (Coxiella burnetii (strain Q154)): lysS (B6J8K2)
- Coxiella burnetii (strain Dugway 5J108-111): lysS (A9KEG1)
- Coxiella burnetii (strain RSA 331 / Henzerling II): lysS (A9NBP7)
- Coxiella burnetii (strain RSA 493 / Nine Mile phase I): lysS (Q83E97)
- Cricetulus griseus (Chinese hamster) (Cricetulus barabensis griseus): KARS1 (P37879)
- Cronobacter sakazakii (strain ATCC BAA-894) (Enterobacter sakazakii): lysS (A7MR65)
- Cupriavidus metallidurans (strain ATCC 43123 / DSM 2839 / NBRC 102507 / CH34) (Ralstonia metallidurans): lysS (Q1LPK6)
- Cupriavidus necator (strain ATCC 17699 / DSM 428 / KCTC 22496 / NCIMB 10442 / H16 / Stanier 337) (Ralstonia eutropha): lysS (Q0KCG3)
- Cupriavidus pinatubonensis (strain JMP 134 / LMG 1197) (Cupriavidus necator (strain JMP 134)): lysS (Q473I5)
- Cupriavidus taiwanensis (strain DSM 17343 / BCRC 17206 / CCUG 44338 / CIP 107171 / LMG 19424 / R1) (Ralstonia taiwanensis (strain LMG 19424)): lysS (B3R478)
- Dechloromonas aromatica (strain RCB): lysS (Q47C53)
- Dehalococcoides mccartyi (strain ATCC BAA-2100 / JCM 16839 / KCTC 5957 / BAV1): lysS (A5FRN5)
- Dehalococcoides mccartyi (strain ATCC BAA-2266 / KCTC 15142 / 195) (Dehalococcoides ethenogenes (strain 195)): lysS (Q3Z8X9)
- Dehalococcoides mccartyi (strain CBDB1): lysS (Q3ZWX9)
- Deinococcus radiodurans (strain ATCC 13939 / DSM 20539 / JCM 16871 / CCUG 27074 / LMG 4051 / NBRC 15346 / NCIMB 9279 / VKM B-1422 / R1): lysS (Q9RXE1)
- Dichelobacter nodosus (strain VCS1703A): lysS (A5EY50)
- Ectopseudomonas mendocina (strain ymp) (Pseudomonas mendocina): lysS (A4XXQ6)
- Edwardsiella ictaluri (strain 93-146): lysS (C5BAR6)
- Encephalitozoon cuniculi (strain GB-M1) (Microsporidian parasite): ECU04_0580 (Q8SS56)
- Enterobacter sp. (strain 638): lysS (A4WE42)
- Enterococcus faecalis (strain ATCC 700802 / V583): lysS (Q839A8)
- Enterocytozoon bieneusi (strain H348) (Microsporidian parasite): EBI_25548 (A9CS74)
- Erwinia tasmaniensis (strain DSM 17950 / CFBP 7177 / CIP 109463 / NCPPB 4357 / Et1/99): lysS (B2VF45)
- Escherichia coli (strain K12): lysS (P0A8N3), lysU (P0A8N5)
- Escherichia coli O157:H7: lysS (Q8XD57), lysU (P0A8N6)
- Escherichia coli O6:H1 (strain CFT073 / ATCC 700928 / UPEC): lysS (P0A8N4), lysU (Q8FAT5)
- Fervidobacterium nodosum (strain ATCC 35602 / DSM 5306 / Rt17-B1): lysS (A7HM68)
- Fusobacterium nucleatum subsp. nucleatum (strain ATCC 25586 / DSM 15643 / BCRC 10681 / CIP 101130 / JCM 8532 / KCTC 2640 / LMG 13131 / VPI 4355): lysS (Q8RG52)
- Geobacillus stearothermophilus (Bacillus stearothermophilus): lysS (Q9RHV9)
- Gloeobacter violaceus (strain ATCC 29082 / PCC 7421): lysS (Q7NG18)
- Gordonia bronchialis (strain ATCC 25592 / DSM 43247 / BCRC 13721 / JCM 3198 / KCTC 3076 / NBRC 16047 / NCTC 10667) (Rhodococcus bronchialis): lysX (D0LB45)
- Haemophilus ducreyi (strain 35000HP / ATCC 700724): lysS (Q7VLU5)
- Haemophilus influenzae (strain 86-028NP): lysS (Q4QL88)
- Haemophilus influenzae (strain ATCC 51907 / DSM 11121 / KW20 / Rd): lysS (P43825)
- Haemophilus influenzae (strain PittEE): lysS (A5UCQ0)
- Haemophilus influenzae (strain PittGG): lysS (A5UIX4)
- Hahella chejuensis (strain KCTC 2396): lysS (Q2SL47)
- Halalkalibacterium halodurans (strain ATCC BAA-125 / DSM 18197 / FERM 7344 / JCM 9153 / C-125) (Bacillus halodurans): lysS (Q9KGG4)
- Haloarcula marismortui (strain ATCC 43049 / DSM 3752 / JCM 8966 / VKM B-1809) (Halobacterium marismortui): lysS (Q5UXX4)
- Halobacterium salinarum (strain ATCC 700922 / JCM 11081 / NRC-1) (Halobacterium halobium): lysS (Q9HNN7)
- Helicobacter acinonychis (strain Sheeba): lysS (Q17YS1)
- Helicobacter hepaticus (strain ATCC 51449 / 3B1): lysS (Q7VFL0)
- Helicobacter pylori (strain ATCC 700392 / 26695) (Campylobacter pylori): lysS (P56126)
- Helicobacter pylori (strain DSM 105292 / G27): lysS (B5Z9V6)
- Helicobacter pylori (strain HPAG1): lysS (Q1CUX6)
- Helicobacter pylori (strain J99 / ATCC 700824) (Campylobacter pylori J99): lysS (Q9ZMP8)
- Helicobacter pylori (strain P12): lysS (B6JPT1)
- Helicobacter pylori (strain Shi470): lysS (B2US13)
- Herminiimonas arsenicoxydans: lysS (A4G778)
- Herpetosiphon aurantiacus (strain ATCC 23779 / DSM 785 / 114-95): lysS (A9B5T5)
- Histophilus somni (strain 2336) (Haemophilus somnus): lysS (B0URW9)
- Homo sapiens (Human): KARS1 (Q15046)
- Idiomarina loihiensis (strain ATCC BAA-735 / DSM 15497 / L2-TR): lysS (Q5QYV9)
- Janthinobacterium sp. (strain Marseille) (Minibacterium massiliensis): lysS (A6SXF3)
- Kineococcus radiotolerans (strain ATCC BAA-149 / DSM 14245 / SRS30216): lysS (A6W5H6)
- Lactiplantibacillus plantarum (strain ATCC BAA-793 / NCIMB 8826 / WCFS1) (Lactobacillus plantarum): lysS (Q88Z28)
- Lactococcus lactis subsp. cremoris (strain MG1363): lysS (A2RIA0)
- Lactococcus lactis subsp. cremoris (strain SK11): lysS (Q031U8)
- Lactococcus lactis subsp. lactis (strain IL1403) (Streptococcus lactis): lysS (Q9CII7)
- Laribacter hongkongensis (strain HLHK9): lysS (C1DB68)
- Latilactobacillus sakei subsp. sakei (strain 23K) (Lactobacillus sakei subsp. sakei): lysS (Q38V83)
- Legionella pneumophila (strain Corby): lysS (A5ICT2)
- Legionella pneumophila (strain Lens): lysS (Q5WVS0)
- Legionella pneumophila (strain Paris): lysS (Q5X4D5)
- Legionella pneumophila subsp. pneumophila (strain Philadelphia 1 / ATCC 33152 / DSM 7513): lysS (Q5ZUL6)
- Leptospira borgpetersenii serovar Hardjo-bovis (strain JB197): lysS (Q04SM4)
- Leptospira borgpetersenii serovar Hardjo-bovis (strain L550): lysS (Q050Q1)
- Leptospira interrogans serogroup Icterohaemorrhagiae serovar Lai (strain 56601): lysS (Q8F4P5)
- Leptospira interrogans serogroup Icterohaemorrhagiae serovar copenhageni (strain Fiocruz L1-130): lysS (Q72R38)
- Leuconostoc citreum (strain KM20): lysS (B1MVJ0)
- Leuconostoc mesenteroides subsp. mesenteroides (strain ATCC 8293 / DSM 20343 / BCRC 11652 / CCM 1803 / JCM 6124 / NCDO 523 / NBRC 100496 / NCIMB 8023 / NCTC 12954 / NRRL B-1118 / 37Y): lysS (Q03Z44)
- Limosilactobacillus fermentum (strain NBRC 3956 / LMG 18251) (Lactobacillus fermentum): lysS (B2GA78)
- Listeria innocua serovar 6a (strain ATCC BAA-680 / CLIP 11262): lysS (Q92F47)
- Listeria monocytogenes serotype 4b (strain F2365): lysS (Q724I4)
- Listeria monocytogenes serovar 1/2a (strain ATCC BAA-679 / EGD-e): lysS (Q8YAB8)
- Listeria welshimeri serovar 6b (strain ATCC 35897 / DSM 20650 / CCUG 15529 / CIP 8149 / NCTC 11857 / SLCC 5334 / V8): lysS (A0AF28)
- Lysinibacillus sphaericus (strain C3-41): lysS (B1HSY5)
- Magnetococcus marinus (strain ATCC BAA-1437 / JCM 17883 / MC-1): lysS (A0L6F7)
- Malacoplasma penetrans (strain HF-2) (Mycoplasma penetrans): lysS (Q8EUS8)
- Mannheimia succiniciproducens (strain KCTC 0769BP / MBEL55E): lysS (Q65SB0)
- Mesomycoplasma hyopneumoniae (strain 7448) (Mycoplasma hyopneumoniae): lysS (Q4A8F8)
- Mesomycoplasma hyopneumoniae (strain J / ATCC 25934 / NCTC 10110) (Mycoplasma hyopneumoniae): lysS (Q4AAC7)
- Mesorhizobium japonicum (strain LMG 29417 / CECT 9101 / MAFF 303099) (Mesorhizobium loti (strain MAFF 303099)): lysS (Q98BC8)
- Metamycoplasma arthritidis (strain 158L3-1) (Mycoplasma arthritidis): lysS (B3PNH7)
- Metamycoplasma hominis (strain ATCC 23114 / DSM 25592 / NBRC 14850 / NCTC 10111 / PG21) (Mycoplasma hominis): lysS (P46191)
- Methanocaldococcus jannaschii (strain ATCC 43067 / DSM 2661 / JAL-1 / JCM 10045 / NBRC 100440) (Methanococcus jannaschii): lysS (Q57959)
- Methanococcus maripaludis (Methanococcus deltae): lysS (P0CW66)
- Methanococcus maripaludis (strain DSM 14266 / JCM 13030 / NBRC 101832 / S2 / LL): lysS (P0CW67)
- Methanoculleus marisnigri (strain ATCC 35101 / DSM 1498 / JR1): lysS (A3CY14)
- Methanopyrus kandleri (strain AV19 / DSM 6324 / JCM 9639 / NBRC 100938): lysS (Q8TWP6)
- Methanosarcina acetivorans (strain ATCC 35395 / DSM 2834 / JCM 12185 / C2A): lysS1 (Q8TTA3), lysS2 (Q8TSN5)
- Methanosarcina barkeri: lysS (Q9C4B7)
- Methanosarcina barkeri (strain Fusaro / DSM 804): lysS (Q46CD2)
- Methanosarcina mazei (strain ATCC BAA-159 / DSM 3647 / Goe1 / Go1 / JCM 11833 / OCM 88) (Methanosarcina frisia): lysS1 (Q8PWA0), lysS2 (Q8PVP6)
- Methanosphaera stadtmanae (strain ATCC 43021 / DSM 3091 / JCM 11832 / MCB-3): lysS (Q2NHG8)
- Methanospirillum hungatei JF-1 (strain ATCC 27890 / DSM 864 / NBRC 100397 / JF-1): lysS (Q2FSN8)
- Methanothermobacter thermautotrophicus (strain ATCC 29096 / DSM 1053 / JCM 10044 / NBRC 100330 / Delta H) (Methanobacterium thermoautotrophicum): lysS (O27585)
- Methylibium petroleiphilum (strain ATCC BAA-1232 / LMG 22953 / PM1): lysS (A2SDC3)
- Methylobacillus flagellatus (strain ATCC 51484 / DSM 6875 / VKM B-1610 / KT): lysS (Q1H372)
- Moorella thermoacetica (strain ATCC 39073 / JCM 9320): lysS (Q2RM49)
- Mus musculus (Mouse): Kars1 (Q99MN1)
- Mycobacterium avium (strain 104): lysX (A0QHC4)
- Mycobacterium bovis (strain ATCC BAA-935 / AF2122/97): lysX (Q7VEV7), lysS1 (P67608)
- Mycobacterium bovis (strain BCG / Pasteur 1173P2): lysX (A1KJ57), lysS (A1KPT4)
- Mycobacterium bovis (strain BCG / Tokyo 172 / ATCC 35737 / TMC 1019): lysX (C1ANR3), lysS (C1AI57)
- Mycobacterium leprae (strain Br4923): lysX (B8ZRJ4)
- Mycobacterium leprae (strain TN): lysX (Q9CC23), lysS (P46861)
- Mycobacterium marinum (strain ATCC BAA-535 / M): lysX (B2HR11)
- Mycobacterium sp. (strain JLS): lysX (A3Q0V0)
- Mycobacterium sp. (strain KMS): lysX (A1UHB3)
- Mycobacterium sp. (strain MCS): lysX (Q1B7P4)
- Mycobacterium tuberculosis (strain ATCC 25177 / H37Ra): lysX (A5U2Z7), lysS (A5U8S4)
- Mycobacterium tuberculosis (strain ATCC 25618 / H37Rv): lysX (P9WFU7), lysS1 (P9WFU9)

This is EC 6.1.1.6, lysine--tRNA ligase.
Other names: lysine translase; lysyl-tRNA synthetase
Class: Ligases (EC 6.-.-.-) > Forming carbon-oxygen bonds (EC 6.1.-.-) > Ligases forming aminoacyl-tRNA and related compounds (EC 6.1.1.-) (part 1 of 2)
